chromium mesoporphyrin
organism not stated, Comparative Toxicogenomics Database, MeSH C427471

Chromium mesoporphyrin results in decreased activity of protein:
- HMOX1 (PMID 18157587)
